The TGFB signaling pathway
Regulation of TGF-β1-Induced Pro-Apoptotic Signaling by Growth Factor Receptors and Extracellular Matrix Receptor Integrins in the Liver. Iwata Ozaki, et al. Front Physiol. 2011;2:78. PMC3199809, F1

The TGF-β signaling pathway. Three distinct forms of TGF-β, TGF-β1, -β2, and -β3, can bind to the heterodimeric TGF-β receptor complex, consisting of the type I receptor (TβRI) and type II receptor (TβRII). Once TGF-β1 binds to the receptor complex, intracellular Smad2 and Smad3 are recruited and phosphorylated by TβRI at their C-terminal SSXS motif. Phosphorylated Smad2 and Smad3 subsequently bind to Smad4 and translocate to the nucleus to initiate target gene expression in collaboration with co-factors and other transcription factors (TFs). TGF-β can also activate the PI3K, RhoA, TAK1, and Ras/MAPK pathways in a Smad-independent manner.

Candidate Homo sapiens genes, from OCR of the figure and alias matching: SMAD2, SMAD3, SMAD4
